Organism: Haloferax volcanii (strain ATCC 29605 / DSM 3757 / JCM 8879 / NBRC 14742 / NCIMB 2012 / VKM B-1768 / DS2) (Halobacterium volcanii)

Sub-pathway: UDP-alpha-D-glucuronate from UDP-alpha-D-glucose
Step 1 of 1: UDP-glucose 6-dehydrogenase AglM, gene aglM (HVO_1531), UniProt D4GYH5, EC 1.1.1.22
  UDP-alpha-D-glucose + 2 NAD(+) + H2O = UDP-alpha-D-glucuronate + 2 NADH + 3 H(+) [RHEA:23596] PMID:20487296
  Regulation: Activity improves as salinity decreases.
  Evidence for the pathway: experimental (PMID:20487296)

Pathway: UDP-alpha-D-glucuronate biosynthesis (nucleotide-sugar biosynthesis) in Haloferax volcanii (strain ATCC 29605 / DSM 3757 / JCM 8879 / NBRC 14742 / NCIMB 2012 / VKM B-1768 / DS2) (Halobacterium volcanii).
